Equilin
Cyprinus carpio, Comparative Toxicogenomics Database, MeSH D004857

Equilin results in increased activity of protein:
- ESR1 (PMID 24689804)
